Pathway figure: Results of pathway prediction and network modeling showing interactions between genes containing SNPs associated with risk for breast cancer and genes involved in the Notch signaling and other biological pathways based on the Caucasian population
Paper: Associating GWAS Information with the Notch Signaling Pathway Using Transcription Profiling. Chindo Hicks, et al. Cancer Inform. 2011;10:93-108. PMC3091413, F4
Candidate Homo sapiens genes, from OCR of the figure and alias matching: PTEN, PTK2, MSH2, CCNA2, E4F1, EHMT2, BLM, XPA, ESR1, RPA1, CSTF1, ERCC6, XRCC2, RBL2, IKBKE, XRCC4, ABL1, SOD2, VIM, RBL1, GRIK1, DLG4, PRKDC, E2F1, WRN, ATR, SKP2, CHD3, CHUK, CASP3, CD44, SMARCA4, MDM2, AR, MAPK8, CDK2, ATM, MCM8, IGF1, BARD1, XRCC6, RFC1, MLH1, CHEK2, CASP4, RB1, UBE2I, NOTCH3, PCNA, MYC, NOTCH2, GSK3B, TRAF2, FBXW7, DLL1, MAML1, DNMT3A, MSH6, ERCC5, MAST2, RAF1, JAG1, NOTCH1, XIAP, HEY2, NUMB, CDC25A, HDAC1
Candidate Mus musculus genes, from OCR of the figure and alias matching: Pten, Ptk2, Msh2, Ccna2, E4f1, Ehmt2, Blm, Xpa, Esr1, Rpa1, Cstf1, Ercc6, Xrcc2, Rbl2, Ikbke, Xrcc4, Abl1, Sod2, Vim, Rbl1, Grik1, Dlg4, Prkdc, E2f1, Wrn, Atr, Skp2, Chd3, Cdkn1b, Mre11a, Chuk, Casp3, Cd44, Smarca4, Mdm2, Ar, Mapk8, Cdk2, Atm, Mcm8, Igf1, Bard1, Xrcc6, Rfc1, Mlh1, Chek2, Casp4, Rb1, Ube2i, Notch3, Pcna, Myc, Notch2, Gsk3b, Traf2, Fbxw7, Dll1, Maml1, Dnmt3a, Msh6, Ercc5, Mast2, Raf1, Jag1, Notch1, Xiap, Hey2, Numb, Cdc25a, Hdac1

Caption: Results of pathway prediction and network modeling showing interactions between genes containing SNPs associated with risk for breast cancer and genes involved in the Notch signaling and other biological pathways based on the Caucasian population. Nodes represent genes and vertices represent interactions. The color code denotes the biological process in which the genes are involved as defined in . The color codes in the vertices indicate the experimental techniques or a combination thereof used to confirm the relationship between the genes as determined by the experiments reported in the literature. Candidate genes containing SNPs associated with risk for breast cancer are shown in red, genes involved in the Notch signaling pathway are shown in blue and new genes not reported in GWAS studies are shown in black. For the full names of genes and number of SNPs per gene including GWAS references, please refer Table A in supplementary data.
